Relations of Homo sapiens LY86-AS1 in Comparative Toxicogenomics Database, through Pathway Commons

LY86-AS1 is affected by Aflatoxin B2 alpha [PMID 30157460]; S-(1,2-dichlorovinyl)-L-cysteine [PMID 35811015]; aflatoxin B1 [PMID 27153756, 30157460]; benzo[a]pyrene [PMID 27901495]; cisplatin [PMID 27392435]; lipopolysaccharide [PMID 35811015]; silicon dioxide [PMID 23806026]; thimerosal [PMID 27188386].